Hypothetical schemes for the role IGF-1 plays in the induction and resolution of epileptic spasms
IGF-1 impacts neocortical interneuron connectivity in epileptic spasm generation and resolution. Carlos J. Ballester-Rosado, et al. Neurotherapeutics. 2025 Jan;22(1). PMC11743118, F12

Hypothetical schemes for the role IGF-1 plays in the induction and resolution of epileptic spasms. In saline-infused control rats, IGF-1 signaling through the IGF-1R signaling pathways plays a role in interneuron growth. TTX-induced neocortical injury diminishes IGF-1 expression and reduces signaling through its growth pathway, resulting in interneuron dysmaturation (impaired maturation) that likely contributes to the induction of epileptic spasms. Treatment with (1–3)IGF-1 restores IGF-1 levels in the cortex, which activates its growth signaling pathway, rescues interneuron growth, and abolishes epileptic spasms. Created with BioRender.com

Possible Homo sapiens genes, matched automatically to the figure's text: KANTR, SCN1A, NACC1, IGF1, KRAS, HRAS, NRAS, PIK3CA, PIK3CB, PIK3CD, PIK3CG, PIK3R3, PIK3R4, PIK3R5, PIK3R6, PIK3R1, PIK3R2
